Caption: Model: bTRPV3 and bTRPV4 function in rumen. a Schematic representation showing the various layers of the ruminal epithelium. Starting from the basolateral side at the bottom, the basal lamina (⓪) serves as an attachment point for the cells of the stratum basale (①) which are the replicating cells of the epithelium. As cells grow upwards, they differentiate into cells of the stratum spinosum (②), stratum granulosum (③), and finally stratum corneum (④). Cells of the bottom three layers (①, ②, ③) are interconnected by gap junction proteins (⑤), forming a functional syncytium across which ions, molecules, and water can be transported. Tight junction proteins largely prevent paracellular transport. Cell nuclei (⑥) are in every cell of the stratum basale and stratum spinosum. Channel proteins are transcribed from mRNA within the endoplasmic reticulum (⑦). After assembly, the channels are incorporated into the lipid membrane of vesicles (⑧) for trafficking into the apical membrane of the stratum granulosum (⑨). Cells of the stratum corneum are surrounded by a protein envelope (shown in black) which displaces the lipid membrane (blue) and its now dysfunctional proteins (⑩). In parakeratosis, premature maturation leads to reinforced flattening of the cells of the stratum granulosum, often with loss of the endoplasmic reticulum and cell nuclei, while cells from the stratum corneum show residual cell nuclei and frequently detach from the underlying layers (⑪). In absorptive stratified epithelia, substrates can pass through the paracellular pathway between corneocytes to reach the apical membrane of the stratum granulosum (⑫). b Simplified transport model of the ruminal epithelium showing the functional syncytium between the stratum basale (①) stratum spinosum (②), and stratum granulosum (③). The stratum corneum is partially detached (④). SCFA from fermentation processes within the rumen supply energy to the animal and serve for carbohydrate anabolism. Apical uptake occurs as the anion (SCFA−) via transporters (⑤) or in the undissociated form (HSCFA, ⑥). Basolateral efflux involves anion channels or transporters (⑦). Dissociation of HSCFA leads to acidification with stimulation of pH regulatory mechanisms such as NHE and H+-ATPases (⑧). Following synthesis and assembly in the endoplasmic reticulum (⑨), some channels may be required for local functions (e.g. uptake of NH4+ for glutamine synthesis), while others are trafficked in vesicles (⑩) to the apical membrane of the stratum granulosum. After membrane insertion, bTRPV3 (red, ⑪) and bTRPV4 (blue, ⑫) mediate the apical uptake of cations including NH4+ and Ca2+. Basolateral efflux of NH4+ probably involves K+ channels (⑬). At the physiological pH of the rumen, transport of NH3 plays a minor role, with backflow possible if the NH3 gradient is inverted by a low luminal and a high cytosolic pH (⑭). After uptake (⑪, ⑫), Ca2+ is transported to the basolateral membrane bound to cytosolic buffers (⑮). Basolateral efflux may involve both Na+-dependent and Na+-independent mechanisms (⑯). When SCFA concentrations in the rumen are high, changes in cell volume (⑰) and cytosolic protons (⑱) open bTRPV4 (⑪) and bTRPV3 (⑫), respectively, leading to an increase in the transport of Ca2+ and NH4+ across the rumen as observed in vivo and in vitro. Functionally, the coupling of Ca2+ transport via TRP channels with proton extrusion may resemble Ca2+/H+ exchange
Paper: Effects of butyrate− on ruminal Ca2+ transport: evidence for the involvement of apically expressed TRPV3 and TRPV4 channels. Franziska Liebe, et al. Pflugers Arch. 2022;474(3):315-342. PMC8837523, F15
Pathway figure: Butyrate− on ruminal Ca2+ transport: evidence for the involvement of apically expressed TRPV3 and TRPV4 channels
